Organism: Escherichia coli K-12
EC: 1.15.1.1

Reactions catalysed
2 Superoxide + 2 Hydrogen Ion => Hydrogen peroxide + Oxygen

Function
Involved in superoxide dismutase activity. Destroys radicals which are normally produced within the cells and which are toxic to biological systems.

Enzyme or complex: superoxide dismutase (Fe) (Superoxide dismutase [Fe], sodB, UniProt P0AGD3)